Pathway figure: Mitogen and stress-activated protein kinase 1 (MSK1) modulates photic entrainment of the suprachiasmatic circadian clock
Paper: Mitogen and stress-activated protein kinase 1 (MSK1) modulates photic entrainment of the suprachiasmatic circadian clock. Ruifeng Cao, et al. Eur J Neurosci. ;37(1):130-140. PMC3575747, F7
Candidate Homo sapiens genes, from OCR of the figure and alias matching: CREM, CREB3L4, FOS, CREB3L3, ATF1, RPS6KA5, CREB1, RPS6KB2, CREB3L2, CREB3, RPTOR, ATF2, RPS6KA4, RPS6KB1, RPS6KA6, RPS6KA1, RPS6KA3, ADCYAP1R1, MTOR, CREB5, RPS6KA2, CREB3L1, MAPK3, CLOCK, MAPK1

Caption: Photic input from the RHT drives the release of the excitatory amino acid glutamate and the neuropeptide PACAP. Postsynaptic receptors trigger actuation of the MAPK signaling cassette, ultimately leading to the phospho-activation of the effector kinase ERK. Three principal ERK-mediated signaling events are depicted: activation of MSK1, RSK and mTORC1 signaling. MSK1 stimulates activation of the transcription factor CREB, which in turn promotes CRE-dependent transcription of rapid response genes, including c-Fos, and the clock gene Period1. MSK1 may also facilitate clock gene transcription via epigenetic mechanisms such as histone H3 phosphorylation. These mechanisms work together to mediate photic entrainment of the SCN clock.
